Reaction: H2O + L-Cystine <-> Pyruvate + NH3 + Thiocysteine (SABIO-RK)

Arabidopsis thaliana: dimethylpropiothetin dethiomethylase (EC 4.4.1.3), At3g57050 (P53780). Source: Purification and properties of cystathionine beta-lyase from Arabidopsis thaliana overexpressed in Escherichia coli (PMID 8973544).
  L-Cystine + H2O => Thiocysteine + Pyruvate + NH3; tissue leaf; cofactor Pyridoxal phosphate; rate law Michaelis-Menten; recombinant; pH 8.5, 30 °C; Km(L-Cystine) 0.00075 M, concentration(L-Cystine) 0 to 0.03 M, Vmax 0.0001383 katal g^-1
Escherichia coli: dimethylpropiothetin dethiomethylase (EC 4.4.1.3), malY (P23256). Source: MalY of Escherichia coli is an enzyme with the activity of a beta C-S lyase (cystathionase) (PMID 7665481).
  H2O + L-Cystine => NH3 + Pyruvate + Thiocysteine; cofactor Pyridoxal phosphate; rate law Michaelis-Menten; recombinant; pH 8.2, 37 °C; Km(L-Cystine) 0.0017 ± 0.0001 M, concentration(L-Cystine) 0 to 0.002 M, Vmax 0.008117 mol s^-1 g^-1, concentration(Pyridoxal phosphate) 0.0001 M, concentration(unknown compound) 0.1 mg/ml
Lactobacillus delbrueckii subsp. bulgaricus: dimethylpropiothetin dethiomethylase (EC 4.4.1.3), patC (Q8KVU4). Source: Isolation of the patC gene encoding the cystathionine beta-lyase of Lactobacillus delbrueckii subsp. bulgaricus and molecular analysis of inter-strain variability in enzyme biosynthesis (PMID 12101291).
  H2O + L-Cystine => Thiocysteine + NH3 + Pyruvate; cofactor Pyridoxal phosphate; rate law Michaelis-Menten; recombinant; pH 8, 37 °C; concentration(L-Cystine) 0.0005 to 0.004 M, Km(L-Cystine) 0.00188 ± 0.00037 M, Vmax 0.0008115 ± 1.583e-05 mol s^-1 g^-1, concentration(Pyridoxal phosphate) 0.0001 M
Streptococcus anginosus: cystathionine gamma-lyase (EC 4.4.1.1), lcd (Q8L0M8). Source: lcd from Streptococcus anginosus encodes a C-S lyase with alpha,beta-elimination activity that degrades L-cysteine (PMID 12480900).
  H2O + L-Cystine => Thiocysteine + Pyruvate + NH3; cofactor Pyridoxal phosphate; rate law Michaelis-Menten; recombinant; pH 8, 37 °C; Km(L-Cystine) 0.00129 M, concentration(Pyridoxal phosphate) 1e-05 M, concentration(unknown compound) 0.000223 mg/ml, Vmax 0.04783 mol s^-1 g^-1
Synechocystis sp.: dimethylpropiothetin dethiomethylase (EC 4.4.1.3), Q9ZHG9. Source: Evidence for cysteine persulfide as reaction product of L-Cyst(e)ine C-S-lyase (C-DES) from Synechocystis. Analyses using cystine analogues and recombinant C-DES (PMID 9867829).
  H2O + L-Cystine => Pyruvate + NH3 + Thiocysteine; rate law Michaelis-Menten; recombinant; pH 7.3, 30 °C; Km(L-Cystine) 0.001 M, kcat 36 s^-1, kcat/Km(L-Cystine) 3.6e+04 M^-1 s^-1, concentration(unknown compound) 0.003 to 0.02 mg/ml